Reaction: H2O + t-Butyloxycarbonyl-Leu-Ser-Thr-Arg-7-Amino-4-methylcoumarin <-> 7-Amino-4-methylcoumarin + t-Butyloxycarbonyl-Leu-Ser-Thr-Arg (SABIO-RK)

Bos taurus: protein C (activated) (EC 3.4.21.69), PROC (P00745), SERPINA5 (Q9N2I2). Source: Bovine plasma protein C inhibitor with structural and functional homologous properties to human plasma protein C inhibitor (PMID 2160449).
  - H2O + t-Butyloxycarbonyl-Leu-Ser-Thr-Arg-7-Amino-4-methylcoumarin => 7-Amino-4-methylcoumarin + t-Butyloxycarbonyl-Leu-Ser-Thr-Arg; tissue plasma; inhibited by Protein C inhibitor; rate law Inhibition; pH 8, 37 °C; concentration(t-Butyloxycarbonyl-Leu-Ser-Thr-Arg-7-Amino-4-methylcoumarin) 0.0001 M, Ki(Protein C inhibitor) 1e-08 M, concentration(unknown compound) 2e-08 M, concentration(Protein C inhibitor) 1e-08 to 5e-07 M
Homo sapiens: protein C (activated) (EC 3.4.21.69), SERPINA5 (P05154), PROC (P04070). Source: Mechanism of inhibition of activated protein C by protein C inhibitor (PMID 6323392).
  - H2O + t-Butyloxycarbonyl-Leu-Ser-Thr-Arg-7-Amino-4-methylcoumarin => 7-Amino-4-methylcoumarin + t-Butyloxycarbonyl-Leu-Ser-Thr-Arg; tissue plasma; inhibited by Protein C inhibitor; rate law Inhibition; pH 8, 37 °C; concentration(unknown compound) 4.5e-08 M, concentration(t-Butyloxycarbonyl-Leu-Ser-Thr-Arg-7-Amino-4-methylcoumarin) 0.0001 M, concentration(Protein C inhibitor) 4.2e-08 to 7.8e-07 M, Ki(Protein C inhibitor) 5.6e-08 M
Homo sapiens: protein C (activated) (EC 3.4.21.69), SERPINA5 (Q9N2I2), PROC (P04070). Source: Bovine plasma protein C inhibitor with structural and functional homologous properties to human plasma protein C inhibitor (PMID 2160449).
  - t-Butyloxycarbonyl-Leu-Ser-Thr-Arg-7-Amino-4-methylcoumarin + H2O => 7-Amino-4-methylcoumarin + t-Butyloxycarbonyl-Leu-Ser-Thr-Arg; tissue plasma; inhibited by Protein C inhibitor; rate law Inhibition; pH 8, 37 °C; Ki(Protein C inhibitor) 5.2e-08 M, concentration(Protein C inhibitor) 1e-08 to 5e-07 M, concentration(t-Butyloxycarbonyl-Leu-Ser-Thr-Arg-7-Amino-4-methylcoumarin) 0.0001 M, concentration(unknown compound) 1.5e-08 M